Organism: Streptococcus pneumoniae (strain ATCC BAA-255 / R6)

Sub-pathway: deamido-NAD(+) from nicotinate D-ribonucleotide
Step 1 of 1: Probable nicotinate-nucleotide adenylyltransferase, gene nadD (spr1592), UniProt P65505, EC 2.7.7.18
  nicotinate beta-D-ribonucleotide + ATP + H(+) = deamido-NAD(+) + diphosphate [RHEA:22860]
  Function: Catalyzes the reversible adenylation of nicotinate mononucleotide (NaMN) to nicotinic acid adenine dinucleotide (NaAD).
  Evidence for the pathway: by sequence model

Sub-pathway: NAD(+) from deamido-NAD(+) (ammonia route)
Step 1 of 1: NH(3)-dependent NAD(+) synthetase, gene nadE (spr1276), UniProt P65509, EC 6.3.1.5
  deamido-NAD(+) + NH4(+) + ATP = AMP + diphosphate + NAD(+) + H(+) [RHEA:21188]
  Evidence for the pathway: by sequence model

Pathway: NAD(+) biosynthesis (cofactor biosynthesis) in Streptococcus pneumoniae (strain ATCC BAA-255 / R6).
